Pathway: NAD(+) biosynthesis
Organism: Shewanella putrefaciens (strain CN-32 / ATCC BAA-453)

Class: Cofactor biosynthesis

Sub-pathway: deamido-NAD(+) from nicotinate D-ribonucleotide
Step 1 of 1: Probable nicotinate-nucleotide adenylyltransferase, gene nadD (Sputcn32_2866), UniProt A4Y9F2, EC 2.7.7.18
  nicotinate beta-D-ribonucleotide + ATP + H(+) = deamido-NAD(+) + diphosphate [RHEA:22860]
  Function: Catalyzes the reversible adenylation of nicotinate mononucleotide (NaMN) to nicotinic acid adenine dinucleotide (NaAD).
  Evidence for the pathway: by sequence model

Sub-pathway: NAD(+) from deamido-NAD(+) (ammonia route)
Step 1 of 1: NH(3)-dependent NAD(+) synthetase, gene nadE (Sputcn32_2294), UniProt A4Y7T2, EC 6.3.1.5
  deamido-NAD(+) + NH4(+) + ATP = AMP + diphosphate + NAD(+) + H(+) [RHEA:21188]
  Evidence for the pathway: by sequence model
